Reaction: NADP+ + dTDP-D-fucose <-> H+ + NADPH + 4,6-Dideoxy-4-oxo-dTDP-D-glucose (SABIO-RK)